MNXR150579: all-trans-8'-apo-beta-carotenal 15,15'-oxygenase

Reaction: retinal (MNXM1105989) + (2E,4E,6E)-2,6-dimethylocta-2,4,6-trienedial (MNXM733926) = O2 (MNXM735438) + all-trans-8'-apo-beta-carotenal (MNXM736197)
Mass and charge balanced.
Compounds:
- retinal (MNXM1105989; chebi:15035), C20H28O, charge 0, SMILES CC(C=CC=C(C)C=CC1=C(C)CCCC1(C)C)=CC=O
- (2E,4E,6E)-2,6-dimethylocta-2,4,6-trienedial (MNXM733926; chebi:53155), C10H12O2, charge 0, SMILES C/C(C=O)=C\C=C\C(C)=C\C=O
- O2 (MNXM735438; chebi:15379), O2, charge 0, SMILES O=O
- all-trans-8'-apo-beta-carotenal (MNXM736197; chebi:53154), C30H40O, charge 0, SMILES CC1=C(/C=C/C(C)=C/C=C/C(C)=C/C=C/C=C(C)/C=C/C=C(\C)C=O)C(C)(C)CCC1
EC numbers: 1.13.11.75 (all-trans-8'-apo-beta-carotenal 15,15'-oxygenase)

The same reaction in each source database:
- SABIO-RK 13172: O2 + all-trans-8'-apo-beta-Carotenal = all-trans-Retinal + (2E,4E,6E)-2,6-Dimethylocta-2,4,6-trienedial
